Methylcitrate cycle
Source: PANTHER, through Pathway Commons. Organism: Homo sapiens.
Genes (2): ACO1, IREB2
Small molecules (10): (2S,3R)-3-hydroxybutane-1,2,3-tricarboxylic acid; (Z)-but-2-ene-1,2,3-tricarboxylate; 2-methylcitrate(3-); adenosine 5'-monophosphate; coenzyme A; oxaloacetate(2-); prephenate(2-); propionyl-CoA; pyruvate; succinate salt
These relations were computed from reaction records, so a cited paper may support only one of the underlying steps.

Network:
- (Z)-but-2-ene-1,2,3-tricarboxylate is consumed under control of ACO1, IREB2.
- Each of coenzyme A, prephenate(2-) is used to produce adenosine 5'-monophosphate, propionyl-CoA.
- Each of propionyl-CoA, oxaloacetate(2-) is used to produce 2-methylcitrate(3-), coenzyme A.
- 2-methylcitrate(3-) is used to produce (Z)-but-2-ene-1,2,3-tricarboxylate.
- (2S,3R)-3-hydroxybutane-1,2,3-tricarboxylic acid is used to produce pyruvate, succinate salt.
- (Z)-but-2-ene-1,2,3-tricarboxylate is used to produce (2S,3R)-3-hydroxybutane-1,2,3-tricarboxylic acid.
- Each of ACO1, IREB2 controls production of (2S,3R)-3-hydroxybutane-1,2,3-tricarboxylic acid.
- coenzyme A reacts with prephenate(2-).
- propionyl-CoA reacts with oxaloacetate(2-).